# En'nenhangeto
KEGG drug D09047

Properties
- Component: Pinellia tuber, Bupleurum root, Amyda carapace, Platycodon root, Areca, Ginseng, Dry ginger, Immature orange, Evodia fruit

Efficacy
- Analgesic, Anti-inflammatory, Stomachic

Classification
- Risk category of Japanese OTC drugs > Second-class OTC drugs > TCM formulas > En'nenhangeto
- Traditional Chinese Medicine in Japan > Formulas > Formulas for stomach > Formulas for calming stomachache

Cross-references
- PubChem: 96025728
